Sema3A PAK dependent Axon repulsion

Organism: Homo sapiens
Source: Reactome R-HSA-399954

Activated Rac1 bound to plexin-A might modulate actin dynamics through the sequential phosphorylation and activation of PAK, LIMK1 and cofilin.
References, PMID: 12593985, 18374575, 11604131, 11276226

Part of: Semaphorin interactions

Steps, following the curated links (steps without a link are placed after those that make their inputs):

1. Activation of PAK by Rac1
Equation: PAK1,2,3 dimer [cytosol] + Sema3A:Nrp-1:pPlexinA:Fyn:Fes:Rac-1-GTP [plasma membrane] → PAK1,2,3 [cytosol] + Sema3A:Nrp-1:PlexinA:Rac1-GTP:PAK [plasma membrane]
Plexin-bound Rac1 binds to and stimulates the kinase activity of PAK. PAK dimers are arranged in head-to-tail fashion, in which the catalytic domain binds the kinase inhibitory (KI) domain and is supported by associated PAK-interacting exchange factor (PIX) dimers. Upon Rac1 binding the kinase undergoes conformational change that allows autophosphorylation. Phosphorylation of serine residues disables the KI-domain-kinase interaction and thereby reduces the affinity of PIX.
Where:
  PAK1,2,3 dimer = any of PAK1 dimer, PAK2 dimer, PAK3 dimer
  PAK1 dimer = complex of 2 PAK1
  PAK2 dimer = complex of 2 PAK2
  PAK3 dimer = complex of 2 PAK3
  Sema3A:Nrp-1:pPlexinA:Fyn:Fes:Rac-1-GTP = complex of RAC1:GTP, Sema3A:NRP-1:pPlexin-A:Fyn:Fes
  RAC1:GTP = complex of GTP, RAC1
  Sema3A:NRP-1:pPlexin-A:Fyn:Fes = complex of Sema3A:NRP-1:pPlexin-A:fyn, FES
  Sema3A:NRP-1:pPlexin-A:fyn = complex of NRP1:p-Plexin-A1-4:FYN, Sema3A dimer
  NRP1:p-Plexin-A1-4:FYN = complex of p-Plexin-A1-4, Fyn, NRP1
  p-Plexin-A1-4 = any of p-Y-PLXNA1, p-Y-PLXNA2, p-Y-PLXNA3, p-Y-PLXNA4
  p-Y-PLXNA1: with O4'-phospho-L-tyrosine
  p-Y-PLXNA2: with O4'-phospho-L-tyrosine
  p-Y-PLXNA3: with O4'-phospho-L-tyrosine
  p-Y-PLXNA4: with O4'-phospho-L-tyrosine
  Sema3A dimer = complex of 2 SEMA3A
  PAK1,2,3 = any of PAK1, PAK2, PAK3
  Sema3A:Nrp-1:PlexinA:Rac1-GTP:PAK = complex of PAK1,2,3, Sema3A:Nrp-1:pPlexinA:Fyn:Fes:Rac-1-GTP
References, PMID: 15548136, 11604131
Leads to: step 2

2. Autophosphorylation of PAK
Equation: Sema3A:Nrp-1:PlexinA:Rac1-GTP:PAK [plasma membrane] + 2 ATP [cytosol] → Sema3A:Nrp-1:PlexinA:Rac1-GTP:pPAK [plasma membrane] + 2 ADP [cytosol]
Catalysed by: Sema3A:Nrp-1:PlexinA:Rac1-GTP:PAK [plasma membrane], protein serine/threonine kinase activity (active unit: PAK1,2,3) (EC 2.7.11.-)
PAK is autophosphorylated at several sites but S-144 flanking the kinase inhibitor region and T-423 (S-141/T-402 in PAK-gamma) within the catalytic domain are the two conserved sites that regulate the catalytic activity.
Where:
  Sema3A:Nrp-1:PlexinA:Rac1-GTP:pPAK = complex of p-S,T-PAK1,2,3, Sema3A:Nrp-1:pPlexinA:Fyn:Fes:Rac-1-GTP
  p-S,T-PAK1,2,3 = any of p-S144,T423-PAK1, p-S141,T402-PAK2, p-PAK3
  p-S144,T423-PAK1: with O-phospho-L-serine at 144, O-phospho-L-threonine at 423
  p-S141,T402-PAK2: with O-phospho-L-serine at 141, O-phospho-L-threonine at 402
  p-PAK3: with O-phospho-L-serine at 154, O-phospho-L-threonine at 436
References, PMID: 11278486, 10075701
Leads to: step 3

3. Phosphorylation of LIMK-1 by PAK
Equation: LIMK1 + ATP → ADP + p-T508-LIMK1
Takes place in: cytosol
Catalysed by: Sema3A:Nrp-1:PlexinA:Rac1-GTP:pPAK [plasma membrane], protein serine/threonine kinase activity (active unit: p-S,T-PAK1,2,3) (EC 2.7.11.-)
LIM kinases are serine protein kinases with a unique combination of two N-terminal LIM motifs, a central PDZ domain, and a C-terminal protein kinase domain. LIMK1 is one of the downstream targets of PAK1 and is activated through phosphorylation by PAK1 on T508 within its activation loop (Edwards et al. 1999, Aizawa et al. 2001). LIM-kinase is responsible for the tight regulation of the activity of cofilin (a protein that depolymerizes actin filaments) and thus maintains the balance between actin assembly and disassembly. Phosphorylated cofilin is inactive, resulting in stabilization of the actin cytoskeleton.
Where:
  p-T508-LIMK1: with O-phospho-L-threonine at 508
References, PMID: 10559936, 11276226
Leads to: step 4

4. Dimerization of LIMK1 by Hsp90
Equation: HSP90AA1,HSP90AB1 + 2 p-T508-LIMK1 → pLIMK dimer:HSP-90
Takes place in: cytosol
After phosphorylation on Thr 508, LIMK undergoes homodimerization. Homodimer formation is promoted by the binding of heat shock protein 90 (Hsp90) to a short sequence in the kinase domain of LIMKs. LIMKs are further phosphorylated after homodimer formation and transphosphorylation of the kinase domain.
Where:
  HSP90AA1,HSP90AB1 = any of HSP90AA1(2-732), HSP90AB1(2-724)
  pLIMK dimer:HSP-90 = complex of HSP90AA1,HSP90AB1, 2 p-T508-LIMK1
References, PMID: 17188549, 16641196

5. Transphosphorylation of pLIMK1
Equation: pLIMK dimer:HSP-90 + ATP → HSP90AA1,HSP90AB1 + ADP + Active LIMK1
Takes place in: cytosol
Catalysed by: pLIMK dimer:HSP-90, protein serine/threonine kinase activity (active unit: p-T508-LIMK1) (EC 2.7.11.-)
Binding of Hsp90 to the LIMK proteins protects them from degradation and promotes their dimer formation and transphosphorylation. It is estimated that LIMK1 contains at least 5 phospho-amino acids primarily phospho-serines, in its kinase domain. The positions of these serine residues are not known. Transphosphorylation of these serine residues in LIMK1 increases its stability.
Where:
  Active LIMK1 = complex of 2 p-S,T508-LIMK1
  p-S,T508-LIMK1: with O-phospho-L-threonine at 508, O-phospho-L-serine
References, PMID: 7848918, 17188549, 16641196

6. Phosphorylation of cofilin by LIMK-1
Equation: CFL1 + Active LIMK1 + ATP → ADP + pCofilin: Active LIMK-1
Takes place in: cytosol
Catalysed by: Active LIMK1, protein serine/threonine kinase activity (EC 2.7.11.-)
The EPHB2-FAK pathway partially promotes dendritic spine stability through LIMK-mediated cofilin (CFL1) phosphorylation (Shi et al. 2009). CFL1 is a member of the ADF (actin-depolymerizing factor) protein family that is involved in regulating actin dynamics in the growth cone. It binds to actin in a one-to-one molar ratio, and stimulates both the severing of actin filaments and depolymerization of actin subunits from the actin filament end. Activated LIMK phosphorylates CFL1 on the conserved serine 3 residue located near the actin-binding site. After phosphorylation, CFL1 is inactive, loses its affinity for actin and dissociates from G-actin monomers. Once freed, ADP-actin monomers can exchange ADP with cytoplasmic ATP, ready for reincorporation at the barbed end of a growing filament (Gungabissoon & Bamburg 2003).
Where:
  pCofilin: Active LIMK-1 = complex of Active LIMK1, p-S3-CFL1
  p-S3-CFL1: with O-phospho-L-serine at 3
References, PMID: 12593985, 12642619

Members (16): CFL1, FES, FYN, HSP90AA1, HSP90AB1, LIMK1, NRP1, PAK1, PAK2, PAK3, PLXNA1, PLXNA2, PLXNA3, PLXNA4, RAC1, SEMA3A